Curated lipid reactions of one Homo sapiens enzyme (SwissLipids):

1. 3-oxosphinganine + H+ + NADPH => NADP+ + sphinganine (RHEA:22642)

This is KDSR (3-ketodihydrosphingosine reductase, Q06136), Homo sapiens.